JWS Online model goldbeter6


The SBML for this model was obtained from the BioModels database (BioModels ID: BIOMD0000000079) Biomodels notes: This model is according to the paper of A model for the dynamics of human weight cycling by A. Goldbeter 2006.The figure3 (A) and (B) have been reproduced by Copasi 4.0.19 (development) and SBMLodeSolver. The writer of the paper did not specify any units for the metabolites, so the creator of the model did not define the units as well. Both Q and R are normalized to vary between 0 and 1. Reproduction of figures 3 A and B from the original publication using Copasi 4.5. The units in fig 3 are not correct. JWS Online curation: Figure 3A was curated.

A model for the dynamics of human weight cycling.

  • Albert Goldbeter
J. Biosci. 2006; 31 (1): 129-136
Abstract
The resolution to lose weight by cognitive restraint of nutritional intake often leads to repeated bouts of weight loss and regain, a phenomenon known as weight cycling or "yo-yo dieting". A simple mathematical model for weight cycling is presented. The model is based on a feedback of psychological nature by which a subject decides to reduce dietary intake once a threshold weight is exceeded. The analysis of the model indicates that sustained oscillations in body weight occur in a parameter range bounded by critical values. Only outside this range can body weight reach a stable steady state. The model provides a theoretical framework that captures key facets of weight cycling and suggests ways to control the phenomenon. The view that weight cycling represents self-sustained oscillations has indeed specific implications. In dynamical terms, to bring weight cycling to an end, parameter values should change in such a way as to induce the transition of body weight from sustained oscillations around an unstable steady state to a stable steady state. Maintaining weight under a critical value should prevent weight cycling and allow body weight to stabilize below the oscillatory range.

604800.0 second
1.0 dimensionless
Compartments (id, dimensions, size)
body body 3.0 1.0
Species (id, initial quantity, compartment)
P P 0.0 body (body)
Q Q 0.0 body (body)
R R 0.0 body (body)

Reactions (id, equation, then rate law)
reaction_0 Increase of P ∅ > P

body * function_0(a, Q)
reaction_1 Decrease of P P > ∅

function_1(V, P, Km)
reaction_2 Increase of Q ∅ > Q

function_2(V1, Q, K1)
reaction_3 Decrease of Q Q > ∅

function_3(V2, R, Q, K2)
reaction_4 Increase of R ∅ > R

function_4(P, V3, R, k3)
reaction_5 Decrease of R R > ∅

function_1(V, R, Km)

Global parameters

Id Value

Local parameters

Id Value Reaction
Km 0.01 reaction_5 (Decrease of R)
k3 0.01 reaction_4 (Increase of R)
a 0.1 reaction_0 (Increase of P)
V 0.1 reaction_1 (Decrease of P)
Km 0.2 reaction_1 (Decrease of P)
V1 1.0 reaction_2 (Increase of Q)
K1 0.01 reaction_2 (Increase of Q)
V2 1.5 reaction_3 (Decrease of Q)
K2 0.01 reaction_3 (Decrease of Q)
V3 6.0 reaction_4 (Increase of R)
V 2.5 reaction_5 (Decrease of R)

Assignment rules

Rate rules

Algebraic rules

function_4(P, V3, R, k3) = P * V3 * (1 - R) / (k3 + (1 - R))
function_0(a, Q) = a * Q
function_1(V, substrate, Km) = V * substrate / (Km + substrate)
function_2(V1, Q, K1) = V1 * (1 - Q) / (K1 + (1 - Q))
function_3(V2, R, Q, K2) = V2 * R * Q / (K2 + Q)
Trigger Assignments